trans,trans,cis-Geranylgeranyl diphosphate (cpd08211) in ModelSEED biochemistry

formula C20H33O7P2, charge -3, mass 448.0; SMILES CC(C)=CCC/C(C)=C/CC/C(C)=C/CC/C(C)=C\COP(=O)([O-])OP(=O)([O-])[O-]; InChIKey OINNEUNVOZHBOX-KWBDAJKESA-K

Synonyms: (2Z,6E,10E)-3,7,11,15-tetramethylhexadeca-2,6,10,14-tetraen-1-yl diphosphate; (2Z,6E,10E)-geranylgeranyl diphosphate; 2-cis,6-trans,10-trans-geranylgeranyl diphosphate; 2-cis,6-trans,10-trans-Geranylgeranyl diphosphate; GGDP; Geranylneryl diphosphate; di-trans,mono-cis-geranylgeranyl diphosphate; di-trans,poly-cis-geranylgeranyl diphosphate

KEGG C11356; MetaCyc CPD0-1028; ChEBI 62639; BiGG ttc_ggdp

Formed in:
- Isopentenyldiphosphate + Farnesyldiphosphate => PPi + trans,trans,cis-Geranylgeranyl diphosphate (rxn03843, EC 2.5.1.-)
Consumed in:
- 7 Isopentenyldiphosphate + trans,trans,cis-Geranylgeranyl diphosphate => 7 PPi + Bactoprenyl diphosphate (rxn04308, EC 2.5.1.31)
- H+ + Isopentenyldiphosphate + trans,trans,cis-Geranylgeranyl diphosphate <=> PPi + Dehydrodolichol diphosphate (rxn06932, EC 2.5.1.-)
- Isopentenyldiphosphate + trans,trans,cis-Geranylgeranyl diphosphate => PPi + ditrans,dicis-Pentaprenyl diphosphate (rxn14061, EC 2.5.1.-, 2.5.1.31)
- 7 Isopentenyldiphosphate + trans,trans,cis-Geranylgeranyl diphosphate => 7 PPi + tritrans,heptacis-Undecaprenyl diphosphate (rxn21868, EC 2.5.1.89)
- H2O + trans,trans,cis-Geranylgeranyl diphosphate => PPi + (13E)-Labda-7,13-dien-15-ol (rxn23232, EC 3.1.7.10)
- 2 trans,trans,cis-Geranylgeranyl diphosphate => 2 PPi + 15-cis-Phytoene (rxn23581, EC 2.5.1.32)
- 7 Isopentenyldiphosphate + trans,trans,cis-Geranylgeranyl diphosphate <=> 7 PPi + Dehydrodolichol diphosphate (rxn35520)